Organism: Rattus norvegicus
Source: Phospho.ELM

Substrates and sites (1):
- Ppp1r1a (protein phosphatase 1, regulatory (inhibitor) subunit 1A): S65 IPNPLLKSTLSMSPRQRKKMT; PMID 16772299

Kinase or kinase group: PKC alpha
